Kinetic measurements of one enzymatic reaction
Rattus norvegicus: protein-S-isoprenylcysteine O-methyltransferase (EC 2.1.1.100), Icmt (Q9WVM4). Source: Identification of a C-terminal protein carboxyl methyltransferase in rat liver membranes utilizing a synthetic farnesyl cysteine-containing peptide substrate (PMID 2398053).
  - forward direction; tissue liver; pH 7.6, 37 °C; concentration(S-Adenosyl-L-methionine) 1e-05 M, concentration(S-Pentadecyl-Leu-Ala-Arg-Tyr-Lys-Cys) 0 to 0.000232 M, Vmax 4.233e-10 mol s^-1 g^-1, concentration(unknown compound) 2.1 mg/ml, Km(S-Pentadecyl-Leu-Ala-Arg-Tyr-Lys-Cys) 0.00112 M

Reaction: S-Adenosyl-L-methionine + S-Pentadecyl-Leu-Ala-Arg-Tyr-Lys-Cys <-> S-Adenosyl-L-homocysteine + S-Pentadecyl-Leu-Ala-Arg-Tyr-Lys-Cys methyl ester (SABIO-RK)
MetaNetX Reaction: MNXR131137